SDC2: innate immunity interactions
Curated in InnateDB. Organism: Homo sapiens.

- SDC2 interacts with CSF2 (physical association; CSF2 rna). ion exchange chromatography, osteoblast cell line, PMID 10734053
- SDC2 interacts with CSF2RA (physical association). affinity chromatography technology, PMID 10734053; coimmunoprecipitation, osteoblast cell line, PMID 10734053
- SDC2 interacts with ELAVL1 (physical association; SDC2 rna). anti bait coimmunoprecipitation, epithelial cell, cervical cancer cell line, PMID 19322201